Myf6 (MGI:MGI:97253)
Organism: Mus musculus
Type: Gene Ontology causal activity model

Annotated activities:
- Myf6 has DNA-binding transcription activator activity, RNA polymerase II-specific; input Klhl40 [PMID 24361185]
- Myf6 has DNA-binding transcription factor activity, RNA polymerase II-specific [PMID 1846704]
- Myf6 acts causally upstream of or within skeletal muscle cell differentiation [PMID 22147266]
- Myf6 acts causally upstream of or within somitogenesis [PMID 7588068]
- Myf6 acts causally upstream of or within negative regulation of DNA-templated transcription [PMID 7797078]
- Myf6 acts causally upstream of or within skeletal muscle tissue development [PMID 1846704]
- Myf6 acts causally upstream of or within positive regulation of DNA-templated transcription [PMID 7720708]
- Myf6 acts causally upstream of or within muscle tissue morphogenesis [PMID 19531352]
Other statements:
- Myf6 (located in nucleus) [PMID 1846704]